Arylsulfatase A (gene ARSA, UniProt P15289, HMDBP00320, locus 22q13.33); also called ASA, Arylsulfatase A component B, Arylsulfatase A component C, Cerebroside-sulfatase

Organism: Homo sapiens
EC: 3.1.6.8
Location: Lysosome
General function: Involved in catalytic activity
Specific function: Hydrolyzes cerebroside sulfate.
Domains: Sulfatase (PF00884)

Reactions:
A cerebroside 3-sulfate + Water = a cerebroside + Oat gum (experimental data)
Sulfatide + Water = Galactosylceramide + Oat gum (experimental data; R04856)

Associated metabolites:
3-O-Sulfogalactosylceramide (d18:1/24:0); Magnesium; Sulfate; Water; Galactosylceramide (d18:1/16:0); Galactosylceramide (d18:1/18:0); Galactosylceramide (d18:1/20:0); Galactosylceramide (d18:1/22:0); Galactosylceramide (d18:1/24:1(15Z)); Galactosylceramide (d18:1/26:1(17Z)); Galactosylceramide (d18:1/18:1(9Z)); Micafungin (PMID 15882123, 17516879); Suramin (PMID 7291729)

Pathways:
Fabry disease (SMP00525); Gaucher Disease (SMP00349); Globoid Cell Leukodystrophy (SMP00348); Krabbe disease (SMP00526); Lysosome (map04142); Metachromatic Leukodystrophy (MLD) (SMP00347); sphingolipid metabolism; Starch and sucrose metabolism (map00500)

Gene Ontology:
Biological process: glycosphingolipid metabolic process; phospholipid metabolic process; post-translational protein modification; binding of sperm to zona pellucida; small molecule metabolic process
Cellular component: plasma membrane; lysosomal lumen; endoplasmic reticulum lumen
Function: sulfuric ester hydrolase activity; hydrolase activity, acting on ester bonds; hydrolase activity; catalytic activity
Molecular function: arylsulfatase activity; cerebroside-sulfatase activity; calcium ion binding
Process: metabolic process

References:
PMID 19159218, PMID 14702039, PMID 15489334, PMID 10591208, PMID 15461802, PMID 2562955, PMID 1975241, PMID 1352993, PMID 7628016, PMID 9521684, PMID 11124905, PMID 12888274, PMID 16368756, PMID 7866401, PMID 2574462, PMID 1673291, PMID 1678251, PMID 1670590, PMID 1353340, PMID 8101038, PMID 8101083, PMID 8095918, PMID 7902317, PMID 7906588, PMID 8104633, PMID 7909527, PMID 7825603, PMID 7860068, PMID 7581401, PMID 8891236, PMID 8723680, PMID 9272717, PMID 9090526, PMID 9490297, PMID 9600244, PMID 9744473, PMID 9452102, PMID 9819708, PMID 9888390, PMID 10220151, PMID 10477432, PMID 10533072, PMID 10381328, PMID 10751093, PMID 11061266, PMID 11020646, PMID 11456299, PMID 11941485, PMID 12503099, PMID 12788103, PMID 14517960, PMID 14680985, PMID 15326627, PMID 15026521, PMID 15710861, PMID 18693274